Operon: rclABC
Species: Escherichia coli K-12 MG1655
Database: RegulonDB 14.5
Location: 317726-320001, reverse strand
Promoter sequences: the transcription start is the capital letter

Genes in order:
1. rclA (b0304): cupric reductase RclA
2. rclB (b0303): hypochlorite stress response protein RclB
3. rclC (b0301): DUF417 domain-containing inner membrane protein RclC

Transcription units:
- rclB, rclC. Weak evidence.
- rclA, rclB, rclC, from promoter rclAp (sigma24), start -214 from rclA, sequence tcgttccttgtggagcgttaagcatcaacaaacggctaagggcatccatatcagactcctGagtggtttttgattacaaac; activated by RclR. Weak evidence, PMID 24078635.
